LPXN: pathway-derived functional interactions
Reactome functional interaction network. Organism: Homo sapiens.

- LPXN is acted on by [expression control] NFKB1, SPI1.